Possible Homo sapiens genes, matched automatically to the figure's text: PPARA, PPARG, PPARD, FUT1, CD36

Caption: Mechanism underlying the IT-mediated delayed onset of T2DM. Undigested food passing through the intestine may trigger the release of chemokines, which reach the liver via portal circulation, thereby attenuating TGF-β1 signaling. The resulting increased hepatic bile acid levels and cholesterol biosynthesis as well as lowered CL biosynthesis may hamper mitochondrial FAO to sustain high-energy processes such as gluconeogenesis and glyceroneogenesis.
Paper: Ileal interposition surgery targets the hepatic TGF-β pathway, influencing gluconeogenesis and mitochondrial bioenergetics in the UCD-T2DM rat model of diabetes. Connie Hung, et al. FASEB J. 2019 Oct;33(10):11270-11283. PMC6766639, F7
Pathway figure: Mechanism underlying the IT-mediated delayed onset of T2DM
